Curated chemical-gene interactions, Comparative Toxicogenomics Database (part 1 of 2)
Organism: Mus musculus

The compound results in increased expression of protein:
- Gpx4, Hspa5, Nfatc2 (PMID 37075931)

The compound results in decreased expression of protein:
- Slc7a11 (PMID 37075931)

Interactions in context:
- the compound inhibits the reaction [1-Methyl-4-phenyl-1,2,3,6-tetrahydropyridine results in increased expression of ACSL4 protein] (PMID 36435477)
- the compound inhibits the reaction [1-Methyl-4-phenylpyridinium results in increased expression of ACSL4 protein] (PMID 36435477)
- the compound inhibits the reaction [Acrolein results in increased expression of ACSL4 protein] (PMID 34813903)
- the compound inhibits the reaction [Cisplatin results in increased expression of ACSL4 protein] (PMID 38056807)
- the compound inhibits the reaction [mono-(2-ethylhexyl)phthalate results in increased expression of ACSL4 protein] (PMID 34863575, 38050670)
- the compound inhibits the reaction [monobutyl phthalate results in increased expression of ACSL4 protein] (PMID 37121744)
- the compound inhibits the reaction [Valproic Acid results in increased expression of ACSL4 protein] (PMID 39147356)
- the compound inhibits the reaction [Cisplatin results in increased expression of ATF4 protein] (PMID 38670420)
- the compound inhibits the reaction [Silicon Dioxide results in increased expression of ATF6 protein] (PMID 37075931)
- the compound inhibits the reaction [Ethanol results in decreased expression of ATP2A2 mRNA] (PMID 34864093)
- the compound inhibits the reaction [Ethanol results in decreased expression of ATP2A2 protein] (PMID 34864093)
- the compound inhibits the reaction [Cisplatin results in increased expression of BAX protein] (PMID 38056807)
- the compound inhibits the reaction [Cisplatin results in decreased expression of BCL2 protein] (PMID 38056807)
- the compound inhibits the reaction [Ethanol results in decreased expression of CACNA1C mRNA] (PMID 34864093)
- [the compound co-treated with Benzene] results in increased expression of CYBB protein (PMID 35661779)
- the compound inhibits the reaction [Benzene results in increased expression of CYBB mRNA] (PMID 35661779)
- the compound inhibits the reaction [Cisplatin results in increased expression of DDIT3 protein] (PMID 38670420)
- the compound inhibits the reaction [Silicon Dioxide results in increased expression of DDIT3 protein] (PMID 37075931)
- the compound inhibits the reaction [Cisplatin results in increased expression of EIF2AK3 protein] (PMID 38670420)
- the compound inhibits the reaction [1-Methyl-4-phenyl-1,2,3,6-tetrahydropyridine results in decreased expression of FTH1 protein] (PMID 36435477)
- the compound inhibits the reaction [1-Methyl-4-phenylpyridinium results in decreased expression of FTH1 protein] (PMID 36435477)
- the compound inhibits the reaction [[Air Pollutants results in increased abundance of Particulate Matter] which results in decreased expression of FTH1 protein] (PMID 35608139)
- the compound inhibits the reaction [Benzene results in increased expression of FTH1 mRNA] (PMID 35661779)
- the compound inhibits the reaction [Benzene results in increased expression of FTH1 protein] (PMID 35661779)
- the compound inhibits the reaction [Ethanol results in decreased expression of FTH1 protein] (PMID 34864093)
- the compound inhibits the reaction [mono-(2-ethylhexyl)phthalate results in increased expression of FTH1 protein] (PMID 34863575)
- the compound inhibits the reaction [Valproic Acid results in decreased expression of FTH1 mRNA] (PMID 39147356)
- the compound inhibits the reaction [[Air Pollutants results in increased abundance of Particulate Matter] which results in increased expression of FTL1 protein] (PMID 35608139)
- the compound inhibits the reaction [Benzene results in increased expression of FTL1 protein] (PMID 35661779)
- the compound inhibits the reaction [Ethanol results in decreased expression of FTL1 protein] (PMID 34864093)
- the compound inhibits the reaction [Valproic Acid results in decreased expression of FTL1 protein] (PMID 39147356)
- the compound inhibits the reaction [Benzene results in decreased expression of GCLC mRNA] (PMID 35661779)
- the compound inhibits the reaction [Diethylhexyl Phthalate results in increased expression of GOT1 protein] (PMID 36438553)
- the compound inhibits the reaction [Diethylhexyl Phthalate results in increased expression of GPT protein] (PMID 36438553)
- the compound inhibits the reaction [Matrines results in increased expression of GPT protein] (PMID 37716422)
- the compound inhibits the reaction [1-Methyl-4-phenyl-1,2,3,6-tetrahydropyridine results in decreased expression of GPX4 protein] (PMID 36435477)
- the compound inhibits the reaction [1-Methyl-4-phenylpyridinium results in decreased expression of GPX4 protein] (PMID 36435477)
- the compound inhibits the reaction [7,8-Dihydro-7,8-dihydroxybenzo(a)pyrene 9,10-oxide results in decreased expression of GPX4 mRNA] (PMID 39826883)
- the compound inhibits the reaction [7,8-Dihydro-7,8-dihydroxybenzo(a)pyrene 9,10-oxide results in decreased expression of GPX4 protein] (PMID 39826883)
- the compound inhibits the reaction [Acrolein results in decreased expression of GPX4 protein] (PMID 34813903)
- the compound inhibits the reaction [[Air Pollutants results in increased abundance of Particulate Matter] which results in decreased expression of GPX4 protein] (PMID 35608139)
- the compound inhibits the reaction [[Antimony Potassium Tartrate results in increased abundance of Antimony] which results in decreased expression of GPX4 protein] (PMID 39954839)
- the compound inhibits the reaction [Antimony results in decreased expression of GPX4 protein] (PMID 38097005)
- the compound inhibits the reaction [Benzene results in decreased expression of GPX4 mRNA] (PMID 35661779)
- the compound inhibits the reaction [Benzene results in decreased expression of GPX4 protein] (PMID 35661779)
- the compound inhibits the reaction [Busulfan results in decreased expression of and results in decreased activity of GPX4 protein] (PMID 32416107)
- the compound inhibits the reaction [Busulfan results in decreased expression of GPX4 protein] (PMID 38220133)
- the compound inhibits the reaction [butylbenzyl phthalate results in decreased expression of GPX4 protein] (PMID 39921026)
- the compound inhibits the reaction [Cisplatin results in decreased expression of GPX4 protein] (PMID 34302894, 38056807, 38670420)
- the compound inhibits the reaction [Diethylhexyl Phthalate results in decreased expression of GPX4 protein] (PMID 36438553)
- the compound inhibits the reaction [Ethanol results in decreased expression of GPX4 mRNA] (PMID 34864093)
- the compound inhibits the reaction [Ethanol results in decreased expression of GPX4 protein] (PMID 34864093)
- the compound inhibits the reaction [mono-(2-ethylhexyl)phthalate results in decreased expression of GPX4 protein] (PMID 34863575, 38050670)
- the compound inhibits the reaction [monobutyl phthalate results in decreased expression of GPX4 protein] (PMID 37121744)
- the compound inhibits the reaction [Sevoflurane results in decreased expression of GPX4 protein] (PMID 39182851)
- the compound inhibits the reaction [Silicon Dioxide results in decreased expression of GPX4 protein] (PMID 37075931)
- the compound inhibits the reaction [triptolide results in decreased expression of GPX4 protein] (PMID 38960301)
- the compound inhibits the reaction [Valproic Acid results in decreased expression of GPX4 mRNA] (PMID 39147356)
- the compound inhibits the reaction [Valproic Acid results in decreased expression of GPX4 protein] (PMID 39147356)
- the compound inhibits the reaction [triptolide results in increased expression of H2AX protein] (PMID 38960301)
- the compound inhibits the reaction [Antimony results in increased expression of HAVCR1 protein] (PMID 38097005)
- the compound inhibits the reaction [Cisplatin results in increased expression of HAVCR1 mRNA] (PMID 34785303)
- the compound inhibits the reaction [sodium aescinate results in increased expression of HAVCR1] (PMID 38364601)
- the compound inhibits the reaction [mono-(2-ethylhexyl)phthalate results in increased expression of HMOX1 protein] (PMID 34863575)
- the compound inhibits the reaction [Valproic Acid results in decreased expression of HMOX1 protein] (PMID 39147356)
- the compound inhibits the reaction [Acrolein inhibits the reaction [Glucose results in increased secretion of INS1 protein]] (PMID 34813903)
- the compound inhibits the reaction [Ethanol results in decreased expression of KCNA5 mRNA] (PMID 34864093)
- the compound inhibits the reaction [Ethanol results in decreased expression of KCNA5 protein] (PMID 34864093)
- the compound inhibits the reaction [Ethanol results in decreased expression of KCNB1 mRNA] (PMID 34864093)
- the compound inhibits the reaction [Ethanol results in decreased expression of KCNB1 protein] (PMID 34864093)
- the compound inhibits the reaction [Ethanol results in decreased expression of KCND3 mRNA] (PMID 34864093)
- the compound inhibits the reaction [Cisplatin results in increased expression of LCN2 mRNA] (PMID 34785303)
- the compound inhibits the reaction [mono-(2-ethylhexyl)phthalate results in increased expression of LPCAT3 protein] (PMID 38050670)
- the compound inhibits the reaction [Silicon Dioxide results in increased expression of NFATC2 protein] (PMID 37075931)
- the compound inhibits the reaction [Busulfan results in decreased expression of NFE2L2 protein] (PMID 32416107)
- the compound inhibits the reaction [Valproic Acid results in decreased expression of NFE2L2 protein] (PMID 39147356)
- the compound inhibits the reaction [butylbenzyl phthalate results in decreased expression of OCLN protein] (PMID 39921026)
- the compound inhibits the reaction [Ethanol results in decreased phosphorylation of PLN protein] (PMID 34864093)
- the compound inhibits the reaction [7,8-Dihydro-7,8-dihydroxybenzo(a)pyrene 9,10-oxide results in increased expression of PTGS2 mRNA] (PMID 39826883)
- the compound inhibits the reaction [Acrolein results in increased expression of PTGS2 protein] (PMID 34813903)
- the compound inhibits the reaction [Busulfan results in increased expression of PTGS2 mRNA] (PMID 32416107)
- the compound inhibits the reaction [butylbenzyl phthalate results in increased expression of PTGS2 protein] (PMID 39921026)
- the compound inhibits the reaction [Cisplatin results in increased expression of PTGS2 mRNA] (PMID 34785303)
- the compound inhibits the reaction [Cisplatin results in increased expression of PTGS2 protein] (PMID 34785303)
- the compound inhibits the reaction [Diethylhexyl Phthalate results in increased expression of PTGS2 mRNA] (PMID 36438553)
- the compound inhibits the reaction [Doxorubicin results in increased expression of PTGS2 mRNA] (PMID 38573338)
- the compound inhibits the reaction [Doxorubicin results in increased expression of PTGS2 protein] (PMID 38573338)
- the compound inhibits the reaction [Ethanol results in increased expression of PTGS2 mRNA] (PMID 34864093)
- the compound inhibits the reaction [Ethanol results in increased expression of PTGS2 protein] (PMID 34864093)
- the compound inhibits the reaction [Matrines results in increased expression of PTGS2 mRNA] (PMID 37716422)
- the compound inhibits the reaction [Polymyxin B results in increased expression of PTGS2 protein] (PMID 37088170)
- the compound inhibits the reaction [Busulfan results in decreased expression of SLC40A1 protein] (PMID 32416107)
- the compound inhibits the reaction [Valproic Acid results in increased expression of SLC40A1 mRNA] (PMID 39147356)
- the compound inhibits the reaction [7,8-Dihydro-7,8-dihydroxybenzo(a)pyrene 9,10-oxide results in decreased expression of SLC7A11 mRNA] (PMID 39826883)
- the compound inhibits the reaction [7,8-Dihydro-7,8-dihydroxybenzo(a)pyrene 9,10-oxide results in decreased expression of SLC7A11 protein] (PMID 39826883)
- the compound inhibits the reaction [Benzene results in decreased expression of SLC7A11 mRNA] (PMID 35661779)
- the compound inhibits the reaction [Benzene results in decreased expression of SLC7A11 protein] (PMID 35661779)
- the compound inhibits the reaction [Busulfan results in decreased expression of SLC7A11 mRNA] (PMID 38220133)
- the compound inhibits the reaction [Busulfan results in decreased expression of SLC7A11 protein] (PMID 38220133)
- the compound inhibits the reaction [Cisplatin results in decreased expression of SLC7A11 protein] (PMID 34302894)
- the compound inhibits the reaction [Diethylhexyl Phthalate results in decreased expression of SLC7A11 protein] (PMID 36438553)
- the compound inhibits the reaction [mono-(2-ethylhexyl)phthalate results in increased expression of SLC7A11 protein] (PMID 34863575)
- the compound inhibits the reaction [Valproic Acid results in decreased expression of SLC7A11 mRNA] (PMID 39147356)
- the compound inhibits the reaction [Valproic Acid results in decreased expression of SLC7A11 protein] (PMID 39147356)
- the compound inhibits the reaction [1-Methyl-4-phenyl-1,2,3,6-tetrahydropyridine results in increased expression of SNCA protein] (PMID 36435477)
- the compound inhibits the reaction [1-Methyl-4-phenylpyridinium results in increased expression of SNCA protein] (PMID 36435477)
- the compound inhibits the reaction [Benzene results in increased expression of TFRC protein] (PMID 35661779)
- the compound inhibits the reaction [Valproic Acid results in increased expression of TFRC mRNA] (PMID 39147356)
- the compound inhibits the reaction [1-Methyl-4-phenyl-1,2,3,6-tetrahydropyridine results in decreased expression of TH protein] (PMID 36435477)
- the compound inhibits the reaction [1-Methyl-4-phenylpyridinium results in decreased expression of TH protein] (PMID 36435477)
- the compound inhibits the reaction [butylbenzyl phthalate results in decreased expression of TJP1 protein] (PMID 39921026)
- the compound inhibits the reaction [Silicon Dioxide results in increased expression of WNT5A protein] (PMID 37075931)
- the compound inhibits the reaction [1-Methyl-4-phenylpyridinium results in decreased expression of ZFP36 mRNA] (PMID 36435477)
- the compound inhibits the reaction [1-Methyl-4-phenylpyridinium results in decreased expression of ZFP36 protein] (PMID 36435477)

Effects on cell and tissue processes:
- the compound inhibits the reaction [Ethanol affects adult locomotory behavior] (PMID 34864093)
- the compound inhibits the reaction [Acetaminophen results in decreased aerobic respiration], in Hepatocytes, Cell Line, Tumor (PMID 34401974)
- the compound inhibits the reaction [Acetaminophen results in decreased aerobic respiration], in Liver, Hepatocytes, Cells, Cultured (PMID 34401974)
- the compound inhibits the reaction [[Acetaminophen results in decreased aerobic respiration] which results in decreased abundance of maleic acid], in Hepatocytes, Cell Line, Tumor (PMID 34401974)
- the compound inhibits the reaction [triptolide results in increased apoptotic process], in Seminiferous Tubules, Spermatocytes (PMID 38960301)
- the compound inhibits the reaction [[Acrolein affects arachidonic acid metabolic process] which results in increased abundance of 12-Hydroxy-5,8,10,14-eicosatetraenoic Acid], in Insulin-Secreting Cells, Cell Line (PMID 34813903)
- the compound inhibits the reaction [[Acrolein affects arachidonic acid metabolic process] which results in increased abundance of 5-hydroxy-6,8,11,14-eicosatetraenoic acid], in Insulin-Secreting Cells, Cell Line (PMID 34813903)
- the compound inhibits the reaction [[Benzene affects ATP metabolic process] which results in decreased abundance of Adenosine Triphosphate], in Bone Marrow, Hematopoietic Stem Cells (PMID 35661779)
- the compound inhibits the reaction [Cisplatin results in decreased auditory receptor cell development], in Cochlea (PMID 34302894)
- the compound inhibits the reaction [mono-(2-ethylhexyl)phthalate results in increased cell death], in Leydig Cells, Cells, Cultured (PMID 34863575)
- the compound inhibits the reaction [mono-(2-ethylhexyl)phthalate results in increased cell death], in Sertoli Cells, Cells, Cultured (PMID 34863575)
- the compound inhibits the reaction [Polymyxin B results in decreased cell redox homeostasis], in Kidney (PMID 37088170)
- the compound inhibits the reaction [[7,8-Dihydro-7,8-dihydroxybenzo(a)pyrene 9,10-oxide affects cellular iron ion homeostasis] which results in increased abundance of Iron], in Neurons, Cell Line, Transformed (PMID 39826883)
- the compound inhibits the reaction [Acetaminophen results in decreased cellular iron ion homeostasis], in Hepatocytes, Cell Line, Tumor (PMID 34401974)
- the compound inhibits the reaction [[Acetaminophen results in decreased cellular iron ion homeostasis] which results in increased abundance of Iron], in Hepatocytes, Cell Line, Tumor (PMID 34401974)
- the compound inhibits the reaction [[Air Pollutants results in increased abundance of Particulate Matter] which results in decreased cellular iron ion homeostasis], in Neural Stem Cells, Cell Line, Tumor (PMID 35608139)
- the compound inhibits the reaction [[[Air Pollutants results in increased abundance of Particulate Matter] which results in decreased cellular iron ion homeostasis] which results in increased abundance of Iron], in Neural Stem Cells, Cell Line, Tumor (PMID 35608139)
- the compound inhibits the reaction [[Benzene affects cellular iron ion homeostasis] which results in increased abundance of Iron], in Bone Marrow Cells (PMID 35661779)
- the compound inhibits the reaction [[Cisplatin affects cellular iron ion homeostasis] which results in increased abundance of Iron], in Kidney (PMID 34785303)
- the compound inhibits the reaction [[monobutyl phthalate affects cellular iron ion homeostasis] which results in increased abundance of Iron], in Leydig Cells, Cell Line (PMID 37121744)
- the compound inhibits the reaction [Polymyxin B results in decreased cellular iron ion homeostasis], in Kidney (PMID 37088170)
- the compound inhibits the reaction [[Sevoflurane affects cellular iron ion homeostasis] which results in increased abundance of Iron], in Hippocampus, Neurons, Cell Line, Transformed (PMID 39182851)
- the compound affects the reaction [[SQSTM1 protein affects the susceptibility to Methylmercury Compounds] which affects cellular metabolic process], in Embryo, Mammalian, Fibroblasts, Cells, Cultured (PMID 34678407)
- the compound inhibits the reaction [1-Methyl-4-phenylpyridinium results in decreased cellular metabolic process], in Dopaminergic Neurons, Cell Line (PMID 36435477)
- the compound inhibits the reaction [7,8-Dihydro-7,8-dihydroxybenzo(a)pyrene 9,10-oxide results in decreased cellular metabolic process], in Neurons, Cell Line, Transformed (PMID 39826883)
- the compound inhibits the reaction [Acrolein results in decreased cellular metabolic process], in Insulin-Secreting Cells, Cell Line (PMID 34813903)
- the compound inhibits the reaction [butylbenzyl phthalate results in decreased cellular metabolic process], in Sertoli Cells, Cells, Cultured (PMID 39921026)
- the compound inhibits the reaction [Cisplatin results in decreased cellular metabolic process], in Organ of Corti, Hair Cells, Auditory, Outer, Cell Line (PMID 34302894)
- the compound inhibits the reaction [erastin results in decreased cellular metabolic process], in Hippocampus, Neurons, Cell Line (PMID 31698019)
- the compound inhibits the reaction [Glutamic Acid results in decreased cellular metabolic process], in Hippocampus, Neurons, Cell Line (PMID 31698019)
- the compound inhibits the reaction [Matrines results in decreased cellular metabolic process], in Fetus, Hepatocytes, Cell Line (PMID 37716422)
- the compound inhibits the reaction [monobutyl phthalate results in decreased cellular metabolic process], in Leydig Cells, Cell Line (PMID 37121744)
- the compound inhibits the reaction [Sevoflurane results in decreased cellular metabolic process], in Hippocampus, Neurons, Cell Line, Transformed (PMID 39182851)
- the compound inhibits the reaction [triptolide results in decreased cellular metabolic process], in Spermatocytes, Cell Line (PMID 38960301)
- the compound inhibits the reaction [[Valproic Acid affects cholesterol metabolic process] which results in increased abundance of Cholesterol], in Liver (PMID 39147356)
- the compound inhibits the reaction [Doxorubicin results in increased collagen fibril organization], in Myocardium (PMID 38573338)
- the compound inhibits the reaction [[sodium aescinate affects creatinine metabolic process] which results in increased abundance of Creatinine], in Serum (PMID 38364601)
- the compound inhibits the reaction [[sodium aescinate affects cysteine metabolic process] which results in decreased abundance of Cysteine], in Kidney (PMID 38364601)

Compound: ferrostatin-1 (MeSH C573944)
